miR-93 Promotes Cell Proliferation in Gliomas through Activation of PI3K/Akt Signaling Pathway
miR-93 Promotes Cell Proliferation in Gliomas through Activation of PI3K/Akt Signaling Pathway. Lili Jiang, et al. Oncotarget. 2015 Apr 10;6(10):8286-8299. PMC4480752, F7

. The model of miR-93-mediated PI3K/Akt signaling activation via down-regulation of PTEN, PHLPP2 and FOXO3 that results in the promotion of cell proliferation in gliomas.

Text mining of the figure suggests these Homo sapiens genes: PTEN, PHLPP2, FOXO3, CCND1
